# Ramucirumab (USAN)
KEGG drug D09371
Also called: Ramucirumab (genetical recombination) (JAN); Cyramza (TN)

Properties
Formula: C6374H9864N1692O1996S46
Exact mass: 143518.9522
Mol weight: 143607.74
Type: Peptide Monoclonal antibody
Sequence: (Heavy chain) EVQLVQSGGG LVKPGGSLRL SCAASGFTFS SYSMNWVRQA PGKGLEWVSS ISSSSSYIYY ADSVKGRFTI SRDNAKNSLY LQMNSLRAED TAVYYCARVT DAFDIWGQGT MVTVSSASTK GPSVLPLAPS SKSTSGGTAA LGCLVKDYFP EPVTVSWNSG ALTSGVHTFP AVLQSSGLYS LSSVVTVPSS SLGTQTYICN VNHKPSNTKV DKRVEPKSCD KTHTCPPCPA PELLGGPSVF LFPPKPKDTL MISRTPEVTC VVVDVSHEDP EVKFNWYVDG VEVHNAKTKP REEQYNSTYR VVSVLTVLHQ DWLNGKEYKC KVSNKALPAP IEKTISKAKG QPREPQVYTL PPSREEMTKN QVSLTCLVKG FYPSDIAVEW ESNGQPENNY KTTPPVLDSD GSFFLYSKLT VDKSRWQQGN VFSCSVMHEA LHNHYTQKSL SLSPGK (Light chain) DIQMTQSPSS VSASIGDRVT ITCRASQGID NWLGWYQQKP GKAPKLLIYD ASNLDTGVPS RFSGSGSGTY FTLTISSLQA EDFAVYFCQQ AKAFPPTFGG GTKVDIKRTV AAPSVFIFPP SDEQLKSGTA SVVCLLNNFY PREAKVQWKV DNALQSGNSQ ESVTEQDSKD STYSLSSTLT LSKADYEKHK VYACEVTHQG LSSPVTKSFN RGEC (Disulfide bridge: H22-H96, H143-H199, H219-L214, H225-H'225, H228-H'228, H260-H320, H366-H424, H'22-H'96, H'143-H'199, H'219-L'214, H'260-H'320, H'366-H'424, L23-L88, L134-L194, L'23-L'88, L'134-L'194)

Efficacy
Antineoplastic, Anti-VEGF receptor 2 antibody

Diseases
Gastric cancer
Non-small cell lung cancer (EGFR exon 19 deletions or exon 21 (L858R) substitution mutated)
Colorectal cancer
Hepatocellular carcinoma

Targets
VEGFR2 (KDR)

Pathways of the targets
EGFR tyrosine kinase inhibitor resistance (hsa01521)
Ras signaling pathway (hsa04014)
VEGF signaling pathway (hsa04370)

Classification
Anatomical Therapeutic Chemical (ATC) classification > L ANTINEOPLASTIC AND IMMUNOMODULATING AGENTS > L01 ANTINEOPLASTIC AGENTS > L01F MONOCLONAL ANTIBODIES AND ANTIBODY DRUG CONJUGATES > L01FG VEGF/VEGFR (Vascular Endothelial Growth Factor / -Receptor) inhibitors > L01FG02 Ramucirumab
USP drug classification > Antineoplastics > Monoclonal Antibody/Antibody-Drug Conjugate > Anti-VEGF Antibodies > Ramucirumab
Therapeutic category of drugs in Japan > 4  Agents affecting cellular function > 42  Antineoplastics > 429  Miscellaneous > 4291  Other Antitumors
Target-based classification of drugs > Protein kinases > Receptor tyrosine kinases (RTK) > VEGFR family > VEGFR2 (KDR)
New drug approvals in the USA [br08319.html] > New molecular entities and new therapeutic biological products
New drug approvals in Europe [br08329.html] > European public assessment reports (EPAR) authorised medicine
New drug approvals in Japan [br08318.html] > Drugs with new active ingredients
New drug approvals in the USA, Europe and Japan [br08328.html] > Approval dates by FDA, EMA and PMDA
Pharmacogenomic biomarkers [br08341.html] > Somatic variations in targeted cancer therapies

Comment
Therapeutic category: 4291
ATC code: L01FG02
Product: D09371<JP/US>

Cross-references
CAS: 947687-13-0
PubChem: 96026051
